# FIB, fibrillin (Arabidopsis thaliana)

Lipid-related gene in the LIPID MAPS Proteome Database (LMP011015). Gene ID 825714. UniProt O81439.

Synonyms: fibrillin; T24H24.16; T24H24_16
Alternate names: fibrillin
Summary: Fibrillin precursor protein. The fibrillin preprotein, but not the mature protein interacts with ABI2. Regulated by abscisic acid response regulators. Involved in abscisic acid-mediated photoprotection.
Function: Probably involved in light/cold stress-related jasmonate (JA) biosynthesis. Contributes to the protection of photosystem II (PSII) against light stress. {ECO:0000269 PubMed:16571665, ECO:0000269 PubMed:19906042}.
Induction: Up-regulated by abscisic acid. {ECO:0000269 PubMed:16571665}.
Similarity: Belongs to the PAP/fibrillin family. {ECO:0000305}.
Subcellular Location: Plastid, chloroplast, plastoglobule. Plastid, chloroplast thylakoid. Note=Located in the elaioplast, a tapetum-specific plastidial lipid organelle.
Subunit: Interacts (via N-terminus) with ABI2. {ECO:0000269 PubMed:16571665}.
Tissue Specificity: Expressed in flower buds. Detected in tapetal cells, endothecium and connective in anthers and in subepidermal cells in filaments. {ECO:0000269 PubMed:23602096}.
GO process: photoinhibition (IMP); response to abscisic acid (IEP); response to cold (IEP)
GO component: chloroplast (IDA); chloroplast stroma (IDA); chloroplast thylakoid (IDA); chloroplast thylakoid membrane (IDA); nucleus (IDA); plastoglobule (IDA); stromule (IDA); thylakoid (IDA); thylakoid lumen (IDA)
Domains: Plastid lipid-associated protein/fibrillin conserved domain